RHEA:82903: a beta-D-galactosyl-(1->4)-N-acetyl-beta-D-6-sulfooxy-glucosaminyl derivative + CMP-N-acetyl-beta-neuraminate = an alpha-Neu5Ac-(2->6)-beta-D-Gal-(1->4)-beta-D-GlcNAc6S derivative + CMP + H(+)

Participants:
- a beta-D-galactosyl-(1->4)-N-acetyl-beta-D-6-sulfooxy-glucosaminyl derivative [β-D-galactosyl-(1→4)-N-acetyl-β-D-6-sulfooxy-glucosaminide(1−)]: CHEBI:149663; formula C14H23NO14SR, charge -1; SMILES *O[C@@H]1O[C@H](COS(=O)(=O)[O-])[C@@H](O[C@@H]2O[C@H](CO)[C@H](O)[C@H](O)[C@H]2O)[C@H](O)[C@H]1NC(C)=O
- CMP-N-acetyl-beta-neuraminate [CMP-N-acetyl-β-neuraminate(2−)]: CHEBI:57812; formula C20H29N4O16P, charge -2; SMILES CC(=O)N[C@H]1[C@H]([C@H](O)[C@H](O)CO)O[C@](OP(=O)([O-])OC[C@H]2O[C@@H](n3ccc(N)nc3=O)[C@H](O)[C@@H]2O)(C(=O)[O-])C[C@@H]1O
- an alpha-Neu5Ac-(2->6)-beta-D-Gal-(1->4)-beta-D-GlcNAc6S derivative [N-acetyl-α-neuraminosyl-(2→6)-β-D-galactosyl-(1→4)-6-O-sulfo-β-D-glucosaminide(2−)]: CHEBI:232694; formula C25H39N2O22SR, charge -2; SMILES *O[C@@H]1O[C@H](COS(=O)(=O)[O-])[C@@H](O[C@@H]2O[C@H](CO[C@]3(C(=O)[O-])C[C@H](O)[C@@H](NC(C)=O)[C@H]([C@H](O)[C@H](O)CO)O3)[C@H](O)[C@H](O)[C@H]2O)[C@H](O)[C@H]1NC(C)=O
- CMP [cytidine 5'-monophosphate(2−)]: CHEBI:60377; formula C9H12N3O8P, charge -2; SMILES Nc1ccn([C@@H]2O[C@H](COP(=O)([O-])[O-])[C@@H](O)[C@H]2O)c(=O)n1
- H(+) [hydron]: CHEBI:15378; formula H, charge 1; SMILES [H+]
Reaction SMILES (left to right): *O[C@@H]1O[C@H](COS(=O)(=O)[O-])[C@@H](O[C@@H]2O[C@H](CO)[C@H](O)[C@H](O)[C@H]2O)[C@H](O)[C@H]1NC(C)=O.[H][C@@]1([C@H](O)[C@H](O)CO)O[C@](OP(=O)([O-])OC[C@H]2O[C@@H](N3C=CC(N)=NC3=O)[C@H](O)[C@@H]2O)(C(=O)[O-])C[C@H](O)[C@H]1NC(C)=O>>*O[C@@H]1O[C@H](COS(=O)(=O)[O-])[C@@H](O[C@@H]2O[C@H](CO[C@]3(C(=O)[O-])C[C@H](O)[C@@H](NC(C)=O)[C@]([H])([C@H](O)[C@H](O)CO)O3)[C@H](O)[C@H](O)[C@H]2O)[C@H](O)[C@H]1NC(C)=O.NC1=NC(=O)N([C@@H]2O[C@H](COP(=O)([O-])[O-])[C@@H](O)[C@H]2O)C=C1.[H+]
Status: approved, chemically balanced.
Gene Ontology function: GO:0003835 beta-galactoside alpha-2,6-sialyltransferase activity
Specific form of: a beta-D-galactoside + CMP-N-acetyl-beta-neuraminate = an N-acetyl-alpha-neuraminyl-(2->6)-beta-D-galactosyl derivative + CMP + H(+) (RHEA:52104)
General form of 1 reaction(s):
- an N(4)-{alpha-Neu5Ac-(2->6)-beta-D-Gal-(1->4)-beta-D-GlcNAc-(1->2)-alpha-D-Man-(1->3)-[beta-D-Gal-(1->4)-6-O-sulfo-beta-D-GlcNAc-(1->3)-beta-D-Gal-(1->4)-beta-D-GlcNAc-(1->3)-beta-D-Gal-(1->4)-beta-D-GlcNAc-(1->2)-alpha-D-Man-(1->6)]-beta-D-Man-(1->4)-beta-D-GlcNAc-(1->4)-beta-D-GlcNAc}-L-asparaginyl-[protein] + CMP-N-acetyl-beta-neuraminate = an N(4)-{alpha-Neu5Ac-(2->6)-beta-D-Gal-(1->4)-beta-D-GlcNAc-(1->2)-alpha-D-Man-(1->3)-[alpha-Neu5Ac-(2->6)-beta-D-Gal-(1->4)-6-O-sulfo-beta-D-GlcNAc-(1->3)-beta-D-Gal-(1->4)-beta-D-GlcNAc-(1->3)-beta-D-Gal-(1->4)-beta-D-GlcNAc-(1->2)-alpha-D-Man-(1->6)]-beta-D-Man-(1->4)-beta-D-GlcNAc-(1->4)-beta-D-GlcNAc}-L-asparaginyl-[protein] + CMP + H(+) (RHEA:82983)

Literature: PMID:38034954
